Curated chemical-gene interactions, Comparative Toxicogenomics Database
Organism: Homo sapiens

The compound results in increased phosphorylation of protein:
- EIF2AK3, EIF2S1 (PMID 24053669)

The compound results in increased expression of protein:
- DDIT3 (PMID 24053669)

The compound results in increased splicing of mRNA:
- XBP1 (PMID 24053669)

Effects on cell and tissue processes:
- 4-phenylbutyric acid inhibits the reaction [the compound results in increased apoptotic process], in Retinal Pigment Epithelium, Cell Line (PMID 24053669)
- the compound results in increased apoptotic process, in Retinal Pigment Epithelium, Cell Line (PMID 24053669)
- ursodoxicoltaurine inhibits the reaction [the compound results in increased apoptotic process], in Retinal Pigment Epithelium, Cell Line (PMID 24053669)

Compound: sodium iodate (MeSH C032285)
